Organism: Desulfotalea psychrophila (strain LSv54 / DSM 12343)

Sub-pathway: L-glutamate 5-semialdehyde from L-glutamate
Step 1 of 2: Glutamate 5-kinase, gene proB (DP2589), UniProt Q6AK08, EC 2.7.2.11
  L-glutamate + ATP = L-glutamyl 5-phosphate + ADP [RHEA:14877]
  Location: Cytoplasm
  Function: Catalyzes the transfer of a phosphate group to glutamate to form L-glutamate 5-phosphate.
  Evidence for the pathway: by sequence model
Step 2 of 2: Gamma-glutamyl phosphate reductase, gene proA (DP2588), UniProt Q6AK09, EC 1.2.1.41
  L-glutamate 5-semialdehyde + phosphate + NADP(+) = L-glutamyl 5-phosphate + NADPH + H(+) [RHEA:19541]
  Location: Cytoplasm
  Evidence for the pathway: by sequence model

Pathway: L-proline biosynthesis (amino-acid biosynthesis) in Desulfotalea psychrophila (strain LSv54 / DSM 12343).
